Organism: Homo sapiens
Category: Metabolic

## Description
Metabolites of Tioconazole are predicted with biotransformer.

## Proteins
Cytochrome P450 3A4 (CYP3A4, P08684)

## Compounds and other labels in the diagram
Liver; Tioconazole

## References
PMID 35536252, PMID 11181494, PMID 3460094, PMID 3267210

Pathway: Tioconazole Predicted Metabolism Pathway (SMP0174562, PW176237)